Carbon fixation pathways in prokaryotes and Citrate cycle (TCA cycle) and Pyruvate metabolism in Kluyveromyces lactis NRRL Y-1140
Subsystem of OptFlux repository model iOD907, a genome-scale metabolic model of Kluyveromyces lactis NRRL Y-1140. It holds 1 reaction and 1 gene.

reaction | equation | compartment | EC | gene rule | PMID
00808: R00344 C3 (ATP+Pyruvate+HCO3-+H+=>ADP+Orthophosphate+Oxaloacetate) | C00022 Pyruvate + C00002 ATP + C00288 HCO3- + C00080 H+ → C00036 Oxaloacetate + C00008 ADP + C00009 Orthophosphate | cytoplasmic | 6.4.1.1 | PYC2_KLULA_KLLA0C05764g | -